Complex: High-throughput cluster 248
Organism: Saccharomyces cerevisiae S288C
Source: YHTP2008, clusters from affinity purification and mass spectrometry

Subunits:
REV1
YOR251C

Related known complex: Polzeta-Rev1 complex